A biochemical reaction

[Equation]
Carboxyspermidine <=> Spermidine + CO2

[Compounds]
- CO2 (C00011, CO2)
- Spermidine (C00315, C7H19N3)
- Carboxyspermidine (C18172, C8H19N3O2)

[Substrate-product pairs]
- Spermidine / Carboxyspermidine (RC00299)

[Pathways]
- Arginine and proline metabolism (map00330)
- Metabolic pathways (map01100)

The reaction described above: carboxyspermidine carboxy-lyase (spermidine-forming)
KEGG reaction R09081

[Enzymes]
- carboxynorspermidine decarboxylase (EC 4.1.1.96)

[Orthologs]
- carboxynorspermidine decarboxylase (nspC, K13747)

[Cross-references]
- RHEA: 34098 34102
